MNXR154255: Acyl-CoA: diacylglycerol acyltransferase (22:6(4Z,7Z,10Z,13Z,16Z,19Z)/20:5(5Z,8Z,11Z,14Z,17Z)/20:4(5Z,8Z,11Z,14Z))

Reaction: 1,2-Diacyl-sn-glycerol(22:6(4Z,7Z,10Z,13Z,16Z,19Z)/20:5(5Z,8Z,11Z,14Z,17Z)) (MNXM1091585) + (5Z,8Z,11Z,14Z)-eicosatetraenoyl-CoA (MNXM1104493) = Triacylglycerol (22:6(4Z,7Z,10Z,13Z,16Z,19Z)/20:5(5Z,8Z,11Z,14Z,17Z)/20:4(5Z,8Z,11Z,14Z)) (MNXM1094235) + CoA (MNXM727276)
Not balanced or not checked.

The same reaction in each source database:
- BiGG ACOADAGAT_DHA_EPA_ARA_c (Acyl-CoA: diacylglycerol acyltransferase (22:6(4Z,7Z,10Z,13Z,16Z,19Z)/20:5(5Z,8Z,11Z,14Z,17Z)/20:4(5Z,8Z,11Z,14Z))): Coenzyme A + Triacylglycerol (22:6(4Z,7Z,10Z,13Z,16Z,19Z)/20:5(5Z,8Z,11Z,14Z,17Z)/20:4(5Z,8Z,11Z,14Z)) = C20:4-CoA + 1,2-Diacyl-sn-glycerol(22:6(4Z,7Z,10Z,13Z,16Z,19Z)/20:5(5Z,8Z,11Z,14Z,17Z))
